Rab35: innate immunity interactions
Curated in InnateDB. Organism: Mus musculus.

Atg16l1 interacts with Rab35 (physical association). anti tag coimmunoprecipitation, fibroblast, kidney, PMID 18448665